Poly(ribitol phosphate) teichoic acid biosynthesis in Staphylococcus aureus (strain MRSA252)

Class: Cell wall biogenesis

Member: N-acetylglucosaminyldiphosphoundecaprenol N-acetyl-beta-D-mannosaminyltransferase, gene tarA (SAR0646), UniProt Q6GJ34, EC 2.4.1.187
  UDP-N-acetyl-alpha-D-mannosamine + N-acetyl-alpha-D-glucosaminyl-di-trans,octa-cis-undecaprenyl diphosphate = N-acetyl-beta-D-mannosaminyl-(1->4)-N-acetyl-alpha-D-glucosaminyl di-trans,octa-cis-undecaprenyl diphosphate + UDP + H(+) [RHEA:16053]
  Evidence for the pathway: curator inference
Member: Ribitol-5-phosphate cytidylyltransferase 1, gene tarI1 (SAR0252), UniProt Q6GK57, EC 2.7.7.40
  D-ribitol 5-phosphate + CTP + H(+) = CDP-L-ribitol + diphosphate [RHEA:12456]
  Function: Catalyzes the transfer of the cytidylyl group of CTP to D-ribitol 5-phosphate.
  Evidence for the pathway: by sequence model
Member: Ribitol-5-phosphate cytidylyltransferase 2, gene tarI2 (SAR0246), UniProt Q6GK63, EC 2.7.7.40
  D-ribitol 5-phosphate + CTP + H(+) = CDP-L-ribitol + diphosphate [RHEA:12456]
  Function: Catalyzes the transfer of the cytidylyl group of CTP to D-ribitol 5-phosphate.
  Evidence for the pathway: by sequence model
